Candidate Homo sapiens genes, from OCR of the figure and alias matching: CDK4, FOXM1, NEK2

Caption: Therapeutic targeting of the FOXM1 genetic network in myeloma. FOXM1 is a proliferation-associated transcription factor that interacts in myeloma cells with the cyclin D-CDK4/6-Rb-E2F pathway, a key regulator of the G1-to-S cell cycle transition. The findings of this study demonstrate that, in addition to cell cycle progression, FOXM1 promotes drug resistance and, possibly, cellular senescence. Another interaction by which FOXM1 may desensitize myeloma to drug inhibition is NEK2. Small-molecule inhibitors of FOXM1, CDK4/6 and NEK2 are indicated. See main text for details
Paper: Upregulation of FOXM1 leads to diminished drug sensitivity in myeloma. Chunyan Gu, et al. BMC Cancer. 2018;18:1152. PMC6249818, F6
Pathway figure: Therapeutic targeting of the FOXM1 genetic network in myeloma
